PPARA
Type: protein
Organism: Homo sapiens
Identifier: Q07869
Protein name: Peroxisome proliferator-activated receptor alpha

Curated causal relations that act on it:
1. NR0B2 (Nuclear receptor subfamily 0 group B member 2) up-regulates PPARA by binding.
  Evidence (PMID 11369442; Homo sapiens): Surprisingly, shp potentiated transcription by pparalpha/rxralpha heterodimers from the hd-ppre. This is the first demonstration of positive transcriptional activity attributable to shp. Together, these results suggest that shp can modulate pparalpha/rxralpha-mediated transcription in a response element-specific manner.
2. RXRA (Retinoic acid receptor RXR-alpha) up-regulates PPARA by binding.
  Evidence (PMID 11237216; Homo sapiens): Although the three ppar subtypes are closely related and bind to similar dna response elements as heterodimers with the 9-cis retinoic acid receptor rxr, each subserves a distinct physiology
3. RXRB (Retinoic acid receptor RXR-beta) up-regulates PPARA by binding.
  Evidence (PMID 11237216; Homo sapiens): Although the three ppar subtypes are closely related and bind to similar dna response elements as heterodimers with the 9-cis retinoic acid receptor rxr, each subserves a distinct physiology
4. Monobutylphthalate (chemical) up-regulates the activity of PPARA by chemical activation.
  Evidence (PMID 16326050; Homo sapiens, breast cell line): Mono(2-ethylhexyl)phthalate and mono-n-butyl phthalate activation of peroxisome proliferator activated-receptors alpha and gamma in breast
5. dibutyl phthalate (chemical) up-regulates the activity of PPARA by chemical activation.
  Evidence (PMID 33508418; Rattus norvegicus): Both in vitro and in vivo experiments have proved that DBP is a real activator of PPARα. he current study proves that plasticizer DBP has severe hepatotoxicity and could induce liver dysfunction even at normal doses after prolonged exposure. DBP might accumulate in the liver for a long time to activate PPARα/SREBP-1c/FAS/GPAT/AMPK and result in the accumulation of triglycerides and cholesterol in the liver.
6. gemfibrozil (chemical) up-regulates the activity of PPARA by chemical activation.
  Evidence (PMID 21889235; Homo sapiens): The combination of stilbene scaffold and gemfibrozil enhances the PPARα agonistic activity.
7. mono(2-ethylhexyl) phthalate (chemical) up-regulates the activity of PPARA by chemical activation.
  Evidence (PMID 16326050; in vitro): Mono(2-ethylhexyl)phthalate and mono-n-butyl phthalate activation of peroxisome proliferator activated-receptors alpha and gamma in breast
  Evidence (PMID 27551952; Chlorocebus aethiops, COS-1 cell): MEHP and MiNP exhibit potent activation of hCAR2 and hPXR with higher affinities for these receptors than for the hPPARs. The rank order potency for MEHP and MiNP was hCAR2 > hPXR > hPPARs.
  Evidence (PMID 19433246; Homo sapiens): Phthalates are true ligands of PPARs. Mono-ethyl-hexyl-phthalate (MEHP), a metabolite of the widespread plasticizer di-ethyl-hexyl-phthalate (DEHP), has been found in exposed organisms and interacts with all three PPARs. A thorough analysis of its interactions with PPARgamma identified MEHP as a selective PPARgamma modulator, and thus a possible contributor to the obesity epidemic.
8. monoisononyl phthalate (chemical) up-regulates the activity of PPARA by chemical activation.
  Evidence (PMID 27551952; Chlorocebus aethiops, COS-1 cell): MEHP and MiNP exhibit potent activation of hCAR2 and hPXR with higher affinities for these receptors than for the hPPARs. The rank order potency for MEHP and MiNP was hCAR2 > hPXR > hPPARs.
9. perfluorooctane-1-sulfonic acid (chemical) up-regulates the activity of PPARA by chemical activation.
  Evidence (PMID 16731579; Mus musculus, 3T3-L1 cell): Human, mouse, and rat PPARα were activated by PFOA isomers and PFOS.
  Evidence (PMID 34861291; Mus musculus, liver): Perfluorooctane sulfonate (PFOS) is a stable environmental contaminant that can activate peroxisome proliferator-activated receptor alpha (PPARα). These results indicate that mouse PPARα can be activated in the liver by PFOS causing increased expression of Acox1, Cyp4a10 and histopathological changes in the liver.
10. perfluorooctanoic acid (chemical) up-regulates the activity of PPARA by chemical activation.
  Evidence (PMID 16731579; Mus musculus, 3T3-L1 cell): Human, mouse, and rat PPARα were activated by PFOA isomers and PFOS.
  Evidence (PMID 35370244; Homo sapiens, breast cancer cell): Detailed in vitro studies on the effects of perfluorooctanoic acid (PFOA) have demonstrated that activation of peroxisome proliferator-activated receptor α (PPARα) is a key process by which PFOA affects the malignancy of estrogen receptor α (ERα)-positive breast cancer cells.
11. ERK1/2 (protein family: MAPK3, MAPK1) up-regulates the activity of PPARA by phosphorylation.
  Evidence (PMID 10187842; Homo sapiens, Hep-G2 cell; inferred from 70% family members): We now demonstrate that amino acids 1-92 of hPPARalpha contain an activation function (AF)-1-like domain, which is further activated by insulin through a pathway involving the mitogen-activated protein kinases p42 and p44. Further analysis of the amino-terminal region of PPARalpha revealed that the insulin-induced trans-activation occurs through the phosphorylation of two mitogen-activated protein kinase sites at positions 12 and 21, both of which are conserved across evolution.
12. GSK3A (Glycogen synthase kinase-3 alpha) up-regulates the activity of PPARA by phosphorylation at Ser280 (FHCCQCTsVETVTEL).
  Evidence (PMID 30745182; Rattus norvegicus, cardiomyocyte cell line): Fatty acids (FAs) upregulate GSK-3α, which phosphorylates PPARα at Ser280 in the ligand-binding domain (LBD). This modification ligand independently enhances transcription of a subset of PPARα targets, selectively stimulating FA uptake and storage, but not oxidation, thereby promoting lipid accumulation.
  Evidence (PMID 30745182; Homo sapiens): GSK-3alpha phosphorylates PPARalpha at Ser280, located in the ligand binding domain. These results suggest that GSK-3alpha positively regulates PPARalpha activity through Ser280 phosphorylation.
13. Gbeta (protein family: GNB5, GNB3, GNB1, GNB2, GNB4) up-regulates the activity of PPARA by phosphorylation.
  Evidence (PMID 10187842; Homo sapiens, Hep-G2 cell; inferred from 70% family members): We now demonstrate that amino acids 1-92 of hPPARalpha contain an activation function (AF)-1-like domain, which is further activated by insulin through a pathway involving the mitogen-activated protein kinases p42 and p44. Further analysis of the amino-terminal region of PPARalpha revealed that the insulin-induced trans-activation occurs through the phosphorylation of two mitogen-activated protein kinase sites at positions 12 and 21, both of which are conserved across evolution.
14. MAPK1 (Mitogen-activated protein kinase 1) up-regulates the activity of PPARA by phosphorylation at Ser21 (LEAGDLEsPLSEEFL), Ser12 (ESPLCPLsPLEAGDL).
  Evidence (PMID 10187842; Homo sapiens, Hep-G2 cell): We now demonstrate that amino acids 1-92 of hPPARalpha contain an activation function (AF)-1-like domain, which is further activated by insulin through a pathway involving the mitogen-activated protein kinases p42 and p44. Further analysis of the amino-terminal region of PPARalpha revealed that the insulin-induced trans-activation occurs through the phosphorylation of two mitogen-activated protein kinase sites at positions 12 and 21, both of which are conserved across evolution.
15. MAPK3 (Mitogen-activated protein kinase 3) up-regulates the activity of PPARA by phosphorylation at Ser21 (LEAGDLEsPLSEEFL), Ser12 (ESPLCPLsPLEAGDL).
  Evidence (PMID 10187842; Homo sapiens, Hep-G2 cell): We now demonstrate that amino acids 1-92 of hPPARalpha contain an activation function (AF)-1-like domain, which is further activated by insulin through a pathway involving the mitogen-activated protein kinases p42 and p44. Further analysis of the amino-terminal region of PPARalpha revealed that the insulin-induced trans-activation occurs through the phosphorylation of two mitogen-activated protein kinase sites at positions 12 and 21, both of which are conserved across evolution.
16. ARNTL (Basic helix-loop-helix ARNT-like protein 1) increases the expression of PPARA by transcriptional regulation.
  Evidence (PMID 16556735; Mus musculus, liver): We demonstrate that PPARalpha plays a specific role in the peripheral circadian control because it is required to maintain the circadian rhythm of the master clock gene brain and muscle Arnt-like protein 1 (bmal1) in vivo. This regulation occurs via a direct binding of PPARalpha on a potential PPARalpha response element located in the bmal1 promoter. Reversely, BMAL1 is an upstream regulator of PPARalpha gene expression.
17. KDM3B (Lysine-specific demethylase 3B) increases the expression of PPARA by transcriptional regulation.
  Evidence (PMID 19194461; Mus musculus, HIB-1B cell): We show that Jhdm2a expression is induced by beta-adrenergic stimulation, and that Jhdm2a directly regulates peroxisome proliferator-activated receptor alpha (Ppara) and Ucp1 expression.
18. STAT6 (Signal transducer and activator of transcription 6) increases the expression of PPARA by transcriptional regulation (indirect).
  Evidence (PMID 20508200; Homo sapiens, macrophage): Phosphorylated STAT6 dimerizes and translocates to the nucleus where it induces the expression of its target genes, including markers (Arg1, Chi3l3, Mrc1, Mgl1, and Retnla) and regulators (Pparalpha, Ppargamma and PGC-1?) of alternative activation.
19. TFEB (Transcription factor EB) increases the expression of PPARA by transcriptional regulation (indirect).
  Evidence (PMID 33176151): Notably, TFEB regulates genes involved in several steps of lipid catabolism, which occur in different cellular compartments, such as the transport of fatty acid chains across the plasma membrane (for example, Cd36 and Fabps), and the β-oxidation of FFA in mitochondria (for example, Cpt1, Crat, Acadl, Acads and Hdad) and in peroxisomes (Cyp4a genes).
20. HUWE1 (E3 ubiquitin-protein ligase HUWE1) destabilizes PPARA by ubiquitination.
  Evidence (PMID 29331071; Homo sapiens): Furthermore, the E3 ubiquitin ligase HUWE1 was identified to mediate PPARalpha polyubiquitination. This notion is also supported by our finding that Huwe1 knockdown up-regulated the expression of PPARalpha target genes at the cellular level.